Curated chemical-gene interactions, Comparative Toxicogenomics Database
Organism: Rattus norvegicus

Interactions in context:
- the compound binds to and results in increased activity of AHR protein (PMID 12850102)

Compound: 1,2,3,7,8-pentachlorodibenzofuran (MeSH C057584)
